Pathway: Amino-acid degradation
Organism: Escherichia coli (strain 55989 / EAEC)

Class: Amino-acid degradation

Member: Glutarate 2-hydroxylase, gene glaH (EC55989_2927), UniProt B7LDM7, EC 1.14.11.64
  glutarate + 2-oxoglutarate + O2 => (S)-2-hydroxyglutarate + succinate + CO2 [RHEA:13821]
  Cofactors: Fe(2+)
  Evidence for the pathway: by sequence model
Member: Gamma-aminobutyraldehyde dehydrogenase, gene patD (EC55989_1576), UniProt B7L6F9, EC 1.2.1.19, 1.2.1.-
  4-aminobutanal + NAD(+) + H2O => 4-aminobutanoate + NADH + 2 H(+) [RHEA:19105]
  5-aminopentanal + NAD(+) + H2O => 5-aminopentanoate + NADH + 2 H(+) [RHEA:61632]
  Evidence for the pathway: by sequence model
